viologen exporter family transport system ATP-binding protein
KEGG ortholog K25156
Symbol: evrA

Functional classification
- KEGG Orthology (KO) > Brite Hierarchies > Protein families: signaling and cellular processes > Transporters
- Transporters > ABC transporters, prokaryotic type > ABC-2 type and other transporters > Viologen exporter family transporter

Genes in model organisms
- Synechocystis sp. PCC 6803: slr1901

Cross-references
- COG: COG4586
- TC: 3.A.1.141

References
- Prosecka J et al. A novel ATP-binding cassette transporter is responsible for resistance to viologen herbicides in the cyanobacterium Synechocystis sp. PCC 6803. FEBS J 276:4001-11 (2009) doi:10.1111/j.1742-4658.2009.07109.x
